SMA1 (SGD:S000005948)
Organism: Saccharomyces cerevisiae S288C
Type: Gene Ontology causal activity model

Annotated activities:
- SMA1 has no recorded molecular function [no data found: GO_REF:0000015]
- SMA1 acts in ascospore-type prospore membrane formation [mutant phenotype: PMID 11470404]
Other statements:
- SMA1 (located in prospore membrane) [direct assay: PMID 16148007]